Pathway: L-proline biosynthesis
Organism: Pseudoalteromonas translucida (strain TAC 125)

Class: Amino-acid biosynthesis

Sub-pathway: L-glutamate 5-semialdehyde from L-glutamate
Step 1 of 2: Glutamate 5-kinase 1, gene proB1 (PSHAa0279), UniProt Q3IEY8, EC 2.7.2.11
  L-glutamate + ATP = L-glutamyl 5-phosphate + ADP [RHEA:14877]
  Location: Cytoplasm
  Evidence for the pathway: by sequence model
Step 1 of 2: Glutamate 5-kinase 2, gene proB2 (PSHAa0633), UniProt Q3IHK8, EC 2.7.2.11
  L-glutamate + ATP = L-glutamyl 5-phosphate + ADP [RHEA:14877]
  Location: Cytoplasm
  Evidence for the pathway: by sequence model
Step 2 of 2: Gamma-glutamyl phosphate reductase, gene proA (PSHAa0280), UniProt Q3IEY7, EC 1.2.1.41
  L-glutamate 5-semialdehyde + phosphate + NADP(+) = L-glutamyl 5-phosphate + NADPH + H(+) [RHEA:19541]
  Location: Cytoplasm
  Function: Catalyzes the NADPH-dependent reduction of L-glutamate 5-phosphate into L-glutamate 5-semialdehyde and phosphate. The product spontaneously undergoes cyclization to form 1-pyrroline-5-carboxylate.
  Evidence for the pathway: by sequence model
